Text mining of the figure suggests these Homo sapiens genes: CXCL12, CD19, ROR1, BCR, NOTCH1, ROR2, CXCR4, CD40, RHOA, LYN, SYK, BTK, PLCG2, MTOR

Caption: CLL main pathogenic pathways and target agents against BTK, PI3K and Bcl-2. BCR signaling is induced by the recognition of an antigen or by self-binding, Lyn promotes the phosphorylation of Iga and Igb that activates the spleen tyrosine kinase (Syk). Syk then triggers the formation of a multi-component ‘signalosome’, including Btk, Akt, PI3K and PLCγ2 among others. BCR co-receptor CD19 is important for PI3K activation, which recruits and activates PLCγ2, BTK and AKT. These leads to the activation of the c-Jun N-terminal kinase (JNK), MEK–extracellular signal-regulated kinase (ERK), mechanistic target of rapamycin (mTOR) and (NF-κB) signaling pathways. In addition, CLL cells activate these and other prosurvial, activatory pathways by their interaction with many soluble and surface factors. As an example: Wnt5a interact with the ROR1/ROR2 dimers promoting the activation of RhoA and Rac-1. CXCR4/CXCL12 engagement activates PI3K and downstream pathways, in addition other molecules. The TNF receptors CD40, BAFF-R, TACI and BCMA interact with their ligands CD40L or BAFF and APRIL, inducing the activation of the canonical and alternative NF-κB pathways depending on the TNF receptor-associated factor (TRAF). NOTCH1 signaling is initiated by the binding with one of the five ligands (e.g. jagged 1, Delta-like ligand 1 (DLL1)), followed by the release of the intracellular active portion (ICN1), enabling its migration into the nucleus. These pathways lead to the upregulation of anti-apoptotic molecules like Bcl-2, Bcl-XL and Mcl-1, sequestering the pro-apoptotic molecules Bax and Bak, and inhibiting the intrinsic apoptosis pathway. Inhibitors for PI3K, BTK and Bcl-2 are indicated in red
Paper: Critical molecular pathways in CLL therapy. Gerardo Ferrer, et al. Mol Med. 2018;24:9. PMC6016889, F1
Pathway figure: CLL main pathogenic pathways and target agents against BTK, PI3K and Bcl-2
